Reaction class: C1c-C5a:*-*:C1c+C6a+O1a-C1c+C5a+O5a; C6a-C5a:O6a+*-*+C6a:C1c+O6a-C5a+O5a
KEGG reaction class RC01170 (atom-type changes at the reaction centre, the different atoms and the matched atoms)

## Substrate-product pairs
* (4R,5S)-4,5,6-Trihydroxy-2,3-dioxohexanoate / L-Xylonate
* (4R,5S)-4,5,6-Trihydroxy-2,3-dioxohexanoate / L-Lyxonate

## Reactions
* (4R,5S)-4,5,6-Trihydroxy-2,3-dioxohexanoate + H2O <=> L-Xylonate + CO2 (R04515)
* (4R,5S)-4,5,6-Trihydroxy-2,3-dioxohexanoate + H2O <=> L-Lyxonate + CO2 (R04784)

## Pathways
* Pentose and glucuronate interconversions (rn00040)
* Ascorbate and aldarate metabolism (rn00053)
* Metabolic pathways (rn01100)
